Reaction: NADH + H(+) + indole-3-glyoxal = Hydroxymethyl indol-3-yl ketone + NAD(+)
Mass and charge balanced.

The same reaction in each source database:
- MetaCyc: 2-hydroxy-1-(indol-3-yl)ethanone + NAD+ <= (indol-3-yl)glyoxal + NADH + H+
- ModelSEED: NAD + indole-3-ketol = NADH + H+ + 3-indoleglyoxal

Names: indole-3-ketol dehydrogenase; RXN-5444.c; RXN-5444.d; RXN-5444.e; RXN-5444.m; RXN-5444.n; alcohol dehydrogenase
EC numbers: 1.1.1; 1.1.1.1 (alcohol dehydrogenase)
Source identifiers: MetaCyc RXN-5444, ModelSEED rxn24079, ModelSEED rxn38386, ModelSEED rxn38387, ModelSEED rxn38388, ModelSEED rxn38389
MetaNetX MNXR121806
